Relations of Homo sapiens AMFR in Comparative Toxicogenomics Database, through Pathway Commons
Gene-to-gene relations here were derived automatically, often by joining two papers through a shared chemical. They need not mean that one gene acts on the other.

AMFR is affected by 17beta-estradiol; 2-methylcholine [PMID 21179406]; Resveratrol [PMID 19167446]; acrolein [PMID 32699268]; aflatoxin B1 [PMID 27153756]; all-trans-retinoic acid [PMID 23724009, 33167477]; alpha-pinene [PMID 32699268]; benzo[a]pyrene [PMID 27901495]; caffeine [PMID 35688186]; cobalt dichloride [PMID 19320972]; coumarin [PMID 35688186]; coumestrol [PMID 19167446]; doxorubicin [PMID 29803840]; lead(0) [PMID 28903495]; ozone [PMID 32699268]; paracetamol [PMID 22230336]; sunitinib [PMID 31533062]; temozolomide [PMID 31758290]; trichostatin A [PMID 24935251]; urethane [PMID 28818685]; valproic acid [PMID 19772891, 25979313, 29154799]; volatile organic compound [PMID 32699268]; vorinostat [PMID 27188386].
AMFR is in a complex with VCP [PMID 14681455, 16275660, 17872946, 19818707, 28819009, 35386193 and 1 more].